A drug

## Properties
* Formula: C35H45Cl2NO6
* Exact mass: 645.2624
* Mol weight: 646.64

## Efficacy
* Antineoplastic, Alkylating agent

## Targets
* DNA

## Class
* Antineoplastic
* DG01677  Alkylating agent
* DG01678  Nitrogen mustard analog

Name of this drug: Prednimustine (USAN/INN)
KEGG drug D05602

## Classification
* Anatomical Therapeutic Chemical (ATC) classification > L ANTINEOPLASTIC AND IMMUNOMODULATING AGENTS > L01 ANTINEOPLASTIC AGENTS > L01A ALKYLATING AGENTS > L01AA Nitrogen mustard analogues > L01AA08 Prednimustine
* Drug groups > Antineoplastic > DG01677  Alkylating agent > DG01678  Nitrogen mustard analog

## Comment
* ester of Prednisolone and Chlorambucil
* Same as: C19512
* ATC code: L01AA08

## Cross-references
* CAS: 29069-24-7
* PubChem: 47207265
* ChEBI: 82524
* LigandBox: D05602
* NIKKAJI: J19.591J
